Lemongrass Essential Oil Components with Antimicrobial and Anticancer Activities
Lemongrass Essential Oil Components with Antimicrobial and Anticancer Activities. Mohammad Mukarram, et al. Antioxidants (Basel). 2022 Jan;11(1):20. PMC8773226, F2

A mechanistic model for the biosynthesis of lemongrass essential oil and its crosstalk with other metabolic processes. Different cellular organelles work in tandem for oil production in lemongrass leaves. The lemongrass chloroplast, like most of the other plants, produces glucose through photosynthesis. The glucose undergoes glycolysis in the cytoplasm and yields pyruvate, a two-carbon compound. Lemongrass uses pyruvate as a substrate for the biosynthesis of isopentenyl diphosphate (IPP) units, either through the cytoplasmic mevalonate (MVA) pathway or plastidic methylerythritol phosphate (MEP) pathway in their young and rapidly growing leaves. Alternatively, mitochondria can import pyruvate and yield citrate through the tricarboxylic acid (TCA) cycle. The citrate can transform into Acetyl-CoA and join the MVA pathway to yield IPP units. The IPP produced through both pathways is converted into geraniol mediated by geranyl diphosphate (GPP) in lemongrass plastids. The geraniol is considered as a precursor for essential oil biosynthesis in lemongrass and yields all the major components through multiple reversible and irreversible reactions. The plastidic bubble highlights these reactions along with their substrates. DMAPP, dimethylallyl diphosphate; DXP, 1-deoxy-D-xylulose-5-phosphate; MEP, 2-C methylerythritol 4-phosphate; CDP-ME, 4-diphosphocytidyl-2-C-methyl-D-erythritol; CDP-MEP, 4-diphosphocytidyl-2-C-methyl-D-erythritol-2-phosphate; MEcPP, 2-C-methyl-D-erythritol 2,4-cyclodiphosphate. The image is drawn by the authors on the basis of teaching texts for plant biochemical pathways for secondary metabolites.
